CoB,CoM:ferredoxin oxidoreductase
KEGG reaction R11931

Equation:
Coenzyme B + Coenzyme M + 2 Oxidized ferredoxin <=> Coenzyme M 7-mercaptoheptanoylthreonine-phosphate heterodisulfide + 2 Reduced ferredoxin + 2 H+

Compounds:
* H+ (C00080, H)
* Reduced ferredoxin (C00138)
* Oxidized ferredoxin (C00139)
* Coenzyme M (C03576, C2H6O3S2)
* Coenzyme B (C04628, C11H22NO7PS)
* Coenzyme M 7-mercaptoheptanoylthreonine-phosphate heterodisulfide (C04832, C13H26NO10PS3)

Substrate-product pairs:
* Coenzyme M / Coenzyme M 7-mercaptoheptanoylthreonine-phosphate heterodisulfide (RC00011)
* Coenzyme B / Coenzyme M 7-mercaptoheptanoylthreonine-phosphate heterodisulfide (RC00011)

Pathways:
* Methane metabolism (map00680)
* Metabolic pathways (map01100)
* Microbial metabolism in diverse environments (map01120)
* Carbon metabolism (map01200)

Modules:
* Methanogenesis, methanol => methane (M00356)
* Methanogenesis, acetate => methane (M00357)
* Methanogenesis, methylamine/dimethylamine/trimethylamine => methane (M00563)
* Methanogenesis, CO2 => methane (M00567)

Enzymes:
* ferredoxin:CoB-CoM heterodisulfide reductase (EC 1.8.7.3)

Orthologs:
* heterodisulfide reductase subunit A2 (hdrA2, K03388)
* heterodisulfide reductase subunit B2 (hdrB2, K03389)
* heterodisulfide reductase subunit C2 (hdrC2, K03390)
* heterodisulfide reductase subunit A1 (hdrA1, K22480)
* heterodisulfide reductase subunit B1 (hdrB1, K22481)
* heterodisulfide reductase subunit C1 (hdrC1, K22482)

Cross-references:
* RHEA: 55163
